Organism: Homo sapiens
Category: Metabolite Pathway / Drug Action

Compounds and other labels in the diagram:
Carbimazole

Pathway: Carbimazole Drug Metabolism Action Pathway (SMP0142846, PW144514)